Target: MRM3
Organism: Homo sapiens
Identifier: Q9HC36
Protein name: rRNA methyltransferase 3, mitochondrial

Regulation collected from pathway and interaction resources:
1. CREB1 (Cyclic AMP-responsive element-binding protein 1) induces transcription of MRM3 [ExTRI, NTNU.Curated; PMID 12296377]
2. Binding partners, no direction known: APP [HINT, InnateDB; PMID 21244100, 21832049]; FHL3 [HuRI, IntAct; PMID 25416956, 32296183]; MRM3 [HINT, HuRI; PMID 34315873]

Intercellular roles and location: intracellular, transmembrane